SynGO synapse annotation of Slc6a9
Organism: Rattus norvegicus
Type: Gene Ontology causal activity model
Rationale: Figure 2a: In the synaptic vesicle fraction obtained during the subcellular fractionation of rat brain tissue GlyT1, VGLUT1 and synaptophysin expression can be detected by western blotting. Figure 2b: in fractions isolated from sucrose gradient sedimentation of the LP2 fraction prepared for figure 2a, GlyT1, VGLUT1 and synaptophysin expression can be detected in overlapping fractions by western blotting. Figure 4: immunogold-EM of Sucrose gradient purified LP2 fractions number 5-8 demonstrating that GlyT1 can be found at the membrane of vesicles in this fraction (4a). Colocalization of GlyT1 with synaptophysin (4b) or with VGLUT1 (4c) at the same membrane compartment demonstrated by dual immunogold-EM. No knockout controls, antibody source is not mentioned. 1/7/2017 Pim - Based on the known transmembrane topology of the protein, the "integral component of ... membrane" term was chosen.. Experimental description: 2.2. Isolation of synaptic vesicles: Synaptic vesicles were isolated from 3 months old Wistar rat brain essentially as described (Huttner et al., 1983).
Gene products: Slc6a9

Annotated activities:
1. activity of Slc6a9 [cell fractionation, electron microscopy, immunodetection assay: PMID 24036061]
   occurs in: synaptic vesicle membrane (part of brain) [PMID 24036061]